Organism: Aspergillus flavus (strain ATCC 200026 / FGSC A1120 / IAM 13836 / NRRL 3357 / JCM 12722 / SRRC 167)

Sub-pathway: formate from formaldehyde (glutathione route)
Step 1 of 3: Putative glutathione-dependent formaldehyde-activating enzyme, gene AFLA_059800, UniProt B8NDP1, EC 4.4.1.22
  S-(hydroxymethyl)glutathione = glutathione + formaldehyde [RHEA:22488]
  Cofactors: Zn(2+)
  Evidence for the pathway: by sequence model

Pathway: formaldehyde degradation (one-carbon metabolism) in Aspergillus flavus (strain ATCC 200026 / FGSC A1120 / IAM 13836 / NRRL 3357 / JCM 12722 / SRRC 167).
